# Camlipixant (JAN/USAN/INN)
KEGG drug D12785

## Properties
- Formula: C23H24F2N4O4
- Exact mass: 458.1766
- Mol weight: 458.46

## Efficacy
- Antipruritic, Antitussive, P2X3 receptor antagonist

## Targets
- P2RX3

## Pathways of the targets
- Neuroactive ligand-receptor interaction (hsa04080)

## Class
- Respiratory system agent
- DG03292  Purinergic receptor P2X 3 antagonist

## Classification
- Drug groups > Respiratory system agent > DG03292  Purinergic receptor P2X 3 antagonist
- Target-based classification of drugs > Ion channels > Ligand-gated ion channels > ATP-gated cation channel (P2X) > P2RX3

## Comment
- Treatment of chronic cough and pruritis (itch)

## Cross-references
- CAS: 1621164-74-6
- PubChem: 497621198
